Candidate Homo sapiens genes, from OCR of the figure and alias matching: JAK2, PAK1, CDC42, RHOA, RHO

Caption: Mechanisms of EphrinB reverse signaling. (A) EphrinB activation by EphB receptor leads to the recruitment of Src family kinases (SFKs) that phosphorylate EphrinB intracellular domain at tyrosine residues. The adaptor molecule Grb4, which contains a Src-homology-2 (SH2) domain, is recruited to the phosphorylated EphrinB and initiates a number of signaling events that regulate cytoskeleton dynamics and focal adhesions. The phosphorylated EphrinB can also recruit the Jak2/STAT3 complex; the phosphorylated STAT3 translocates to the nucleus regulating expression of target genes. (B) Activated EphrinB regulates the internalization of VEGFR2 and VEGFR3 through PDZ-mediated binding of yet unknown protein(s). After VEGF binding, VEGFR is phosphorylated; signaling from activated VEGFR requires internalization, which is positively regulated by EphrinB signaling. (C) RGS3 is a PDZ-containing protein that constitutively binds to EphrinB and links signaling from the G-protein-coupled receptor CXCR4 to EphrinB. CXCR4 signaling in response to the ligand SDF1 is induced by the dissociation of Gβγ and GTP-Gα subunits. PDZ-RGS3 can inhibit CXCR4 signaling by enhancing the GTPase activity of the Gα subunit, resulting in the reformation of the inactive heterodimeric CXCR4 receptor. (D) The scaffold protein Dishevelled binds EphrinB through its DEP domain and mediates signaling via the Rho small GTPase pathway. (E) The scaffold protein Par6 associates with EphrinB resulting in the loss of tight junctions. PAR6 forms a complex with activated apical protein kinase C (aPKC) and Cdc42-GTP; the complex localizes to the apical cell junctions where it regulates tight junctions. EphrinB1 can compete with Cdc42 for binding to Par6 and thus reduce tight junctions. (F) Cross-regulation between EphrinB phosphorylation- and PDZ-dependent signaling pathways. The phosphatase PTB-BL, recruited through its PDZ domain to EphrinB cytoplasmic domain, inactivates Src and dephosphorylates EphrinB.
Paper: Essential Roles of EphB Receptors and EphrinB Ligands in Endothelial Cell Function and Angiogenesis. Ombretta Salvucci, et al. Adv Cancer Res. ;114:21-57. PMC3500853, Fig. 3
Pathway figure: EphrinB reverse signaling
